Organism: Homo sapiens
Source: miRTarBase
Content: experimentally tested microRNA to target interactions; genes are those of the organism named

Weak evidence from HITS-CLIP, PMID 22927820 (1):
PKD1

Weak evidence from HITS-CLIP, PMID 23313552 (1):
SRSF2

Weak evidence from HITS-CLIP, PMID 23824327 (1):
MTG2

Weak evidence from HITS-CLIP, PMID 24906430 (3):
- DNAJC15 (DnaJ heat shock protein family (Hsp40) member C15)
- SON (SON DNA and RNA binding protein)
- THRA (thyroid hormone receptor alpha)

Weak evidence from HITS-CLIP, PMID 27418678 (1):
- NMNAT2 (nicotinamide nucleotide adenylyltransferase 2)

Weak evidence from PAR-CLIP, PMID 20371350 (2):
- LIPG (lipase G, endothelial type)
- SOX4 (SRY-box transcription factor 4)

Weak evidence from PAR-CLIP, PMID 21572407 (2):
EVI5L, HBP1

Weak evidence from PAR-CLIP, PMID 22012620 (1):
MTA3

Weak evidence from PAR-CLIP, PMID 23446348 (1):
- ANKRD52 (ankyrin repeat domain 52)

Weak evidence from PAR-CLIP, PMID 23592263 (12):
SETD5 CD55 IGF2BP3 NAA50 APEX1 C19orf53 LYN RXRB ERC1 TARDBP SHMT2 UBA1

Weak evidence from PAR-CLIP, PMID 24398324 (1):
- VPS4A (vacuolar protein sorting 4 homolog A)

Weak evidence from PAR-CLIP, PMID 26701625 (15):
AP1S1 NFIC DDA1 CDK16 HSP90B1 PTPA TRAPPC10 LARP1 GLIS2 HMGA1 RNF40 SMC1A AGAP1 GDI1 DUS2

Weak evidence from PAR-CLIP, PMID 27292025 (3):
FOXA1, MDK, IPO7

microRNA: hsa-miR-4278
